A KEGG ortholog group

## Pathways
* Viral life cycle - HIV-1 (map03250)
* Cytosolic DNA-sensing pathway (map04623)
* Human immunodeficiency virus 1 infection (map05170)

## Diseases
* Aicardi-Goutieres syndrome (H00290)
* Familial chilblain lupus (FCL) (H00291)

## Functional classification
* KEGG Orthology (KO) > Brite Hierarchies > Protein families: genetic information processing > DNA repair and recombination proteins
* DNA repair and recombination proteins > Eukaryotic type > DSBR (double strand breaks repair) > HR (homologous recombination) > Other HR factors

The ortholog described above: deoxynucleoside triphosphate triphosphohydrolase SAMHD1
KEGG ortholog K22544
Symbol: SAMHD1
EC: 3.1.5.-

## Genes in model organisms
* Homo sapiens (human): SAMHD1
* Mus musculus (house mouse): Samhd1
* Drosophila melanogaster (fruit fly): fal
* Caenorhabditis elegans (nematode): sahd-1
* Arabidopsis thaliana (thale cress): AT5G40270, AT5G40290
* Rattus norvegicus (rat): Samhd1
* Danio rerio (zebrafish): si:ch211-233g6.2, samhd1a, LOC793232
* Oryza sativa japonica (Japanese rice): 9272141

## References
* Li N et al. Identification of human homologue of mouse IFN-gamma induced protein from human dendritic cells. Immunol Lett 74:221-4 (2000) doi:10.1016/S0165-2478(00)00276-5
